iAM_Pf480: Lysine metabolism
Organism: Plasmodium falciparum 3D7
2 reactions.
The model file names no subsystems; reactions are grouped by the subsystem or pathway that their identifiers have in BiGG, VMH, KEGG or MetaCyc, so a group may be only a fragment of its pathway.

reaction | equation | compartment | EC | gene rule | PMID
5-aminopentanoate:2-oxoglutarate aminotransferase | 5-Aminopentanoate + 2-Oxoglutarate <-> L-Glutamate + 5-Oxopentanoate | cytosol | 2.6.1.48 | - | -
PPD2CSPp spontaneous cyclization reaction | 6-Amino-2-oxohexanoate -> Delta1-Piperideine-2-carboxylate + H2O | cytosol | - | - | -